# The AcrZ RND auxiliary subunit (AcrZ) Family (TC 8.A.50)

Transporter Classification Database family. Class 8: Accessory Factors Involved in Transport; subclass 8.A: Auxiliary transport proteins.

The AcrAB-TolC multidrug efflux pump confers resistance to a wide variety of antibiotics and other compounds in Escherichia coliHobbs et al. 2012 showed that AcrZ (formerly named YbhT), a 49-amino-acid inner membrane protein with a single TMS, associates with the AcrAB-TolC complex. Co-purification of AcrZ with AcrB in the absence of both AcrA and TolC, two-hybrid assays and suppressor mutations all indicated that this interaction occurs through the inner membrane protein AcrB. The highly conserved acrZ gene is coregulated with acrAB through induction by the MarA, Rob, and SoxS transcriptional regulators. Mutants lacking AcrZ are sensitive to many, but not all, of the antibiotics transported by AcrAB-TolC. This differential antibiotic sensitivity suggests that AcrZ may enhance the ability of the AcrAB-TolC pump to export certain classes of substrates including tetracycline, puromycin and chloramphenicol (Hobbs et al. 2012). The AcrBZ complex in a lipid environment has been solved by cryoEM, and comparisons suggest that conformational changes occur in the drug-binding pocket of AcrB as a result of AcrZ binding (Du et al. 2020). Simulations indicate that cardiolipin preferentially interacts with the AcrBZ complex, due to increased contact surface, and the chloramphenicol sensitivity of bacteria lacking AcrZ is exacerbated when combined with cardiolipin deficiency. Thus, AcrZ and lipid cooperate to allosterically modulate AcrB activity.